Pathway figure: The pathway for the synthesis of prostaglandins, their respective receptors and signaling
Paper: EP4 as a Therapeutic Target for Aggressive Human Breast Cancer. Mousumi Majumder, et al. Int J Mol Sci. 2018 Apr;19(4):1019. PMC5979567, F1
Text mining of the figure suggests these Mus musculus genes: tp, Lox, dp

Caption: The pathway for the synthesis of prostaglandins, their respective receptors and signaling. (Adapted with kind permission from Markovič, T.; et al. 2017; reference []). Arachidonic acid acts as the substrate for cyclooxygenase (COX)-1 and COX-2 to produce Prostaglandins PGE2, Thromboxane A2, PGI2, PGF2α, and PGD2, all of which exert functions by binding to their respective receptors. EP1-EP4 (dashed arrow) receptors are further detailed for their G protein coupling.
